Reaction: L-thyroxine = Thyroglobulin L-thyroxine
Not balanced or not checked.

The same reaction in each source database:
- KEGG: [Thyroglobulin]-L-thyroxine <=> Thyroxine
- ModelSEED: Thyroglobulin L-thyroxine = T4

Names: R08525

Source identifiers: KEGG R08525, ModelSEED rxn12168
MetaNetX MNXR112067
